CNGA2: pathway-derived functional interactions
Reactome functional interaction network. Organism: Homo sapiens.

CNGA2 is functionally linked, without direction, to [same complex, shared input] EXOC1, EXOC2, EXOC3, EXOC4, EXOC5, EXOC6, EXOC7, EXOC8.
CNGA2 is functionally linked, without direction, to [same complex] ASAP1, CNGA4, CNGB1, RAB11A, RAB11FIP3, RAB3IP, RAB8A.